A drug

Properties:
  Formula: C16H23NO. HCl
  Exact mass: 281.1546
  Mol weight: 281.82

Efficacy:
  Antispasmodic, Muscle relaxant

Interactions:
  Drug interaction

Class:
  Musculo-skeletal system agent
  DG02029  Muscle relaxant
  DG01974  Centrally acting muscle relaxant

This drug is Tolperisone hydrochloride (JP18).
KEGG drug D01507
Also called: Muscalm (TN)

Classification:
  Anatomical Therapeutic Chemical (ATC) classification > M MUSCULO-SKELETAL SYSTEM > M02 TOPICAL PRODUCTS FOR JOINT AND MUSCULAR PAIN > M02A TOPICAL PRODUCTS FOR JOINT AND MUSCULAR PAIN > M02AX Other topical products for joint and muscular pain > M02AX06 Tolperisone
  Anatomical Therapeutic Chemical (ATC) classification > M MUSCULO-SKELETAL SYSTEM > M03 MUSCLE RELAXANTS > M03B MUSCLE RELAXANTS, CENTRALLY ACTING AGENTS > M03BX Other centrally acting agents > M03BX04 Tolperisone
  Drug groups > Musculo-skeletal system agent > DG02029  Muscle relaxant > DG01974  Centrally acting muscle relaxant > DG00766  Tolperisone
  Drugs listed in the Japanese Pharmacopoeia > Chemicals

Comment:
  beta-Aminopropiophenone derivative
  ATC code: M02AX06 M03BX04
  Chemical structure group: DG00766

Cross-references:
  CAS: 3644-61-9
  PubChem: 7848570
  ChEBI: 32244
  LigandBox: D01507
  NIKKAJI: J220.184D
